Type: protein
Organism: Homo sapiens

Curated causal relations that act on it:
EEF1B complex (complex: EEF1B2, EEF1G, EEF1D) up-regulates the activity of [this protein] as a guanine nucleotide exchange factor.
  Evidence (PMID 23699257; Homo sapiens): During protein synthesis, eEF1A binds to and delivers aminoacylated tRNAs (aa-tRNAs) to the elongating ribosome (Fig. 1). GTP bound to eEF1A is hydrolyzed upon codon-anticodon match between an aa-tRNA in the A site of the ribosome and mRNA bound to the ribosome. An inactive eEF1A-GDP moiety leaves the ribosome and must be recycled to eEF1A-GTP before binding another aa-tRNA. This GTP exchange process is the function of the nucleotide exchange factor eEF1B complex, which exchanges GDP for GTP to regenerate active eEF1A.

PRKCB (Protein kinase C beta type) up-regulates the activity of [this protein] by phosphorylation at Ser53 (AAEMGKGsFKYAWVL).
  Evidence (PMID 20923971; Mus musculus): PKCβI phosphorylates eEF1A at Ser53.our proteomics exploration of cPKC signaling in the nuclei of C2C12 cells demonstrated that the up-regulation of eEF1A intranuclear content, evoked by insulin, is associated with an increase in the phosphorylation of the Ser53 residue of the protein.

N (Nucleoprotein, Severe acute respiratory syndrome-related coronavirus) down-regulates the activity of [this protein] by binding.
  Evidence (PMID 18448518; Homo sapiens): The nucleocapsid protein of severe acute respiratory syndrome coronavirus inhibits cell cytokinesis and proliferation by interacting with translation elongation factor 1alpha

BRAF (Serine/threonine-protein kinase B-raf) destabilizes [this protein] by phosphorylation at Ser21 (GHVDSGKsTTTGHLI).
  Evidence (PMID 22378069; in vitro): Mass spectrometry identified in vitro S21 and T88 as phosphorylation sites mediated by B-Raf but not C-Raf on eEF1A1 whereas S21 was phosphorylated on [this protein] by both B- and C-Raf.

MAPK8 (Mitogen-activated protein kinase 8) destabilizes [this protein] by phosphorylation at Ser358 (GQISAGYsPVIDCHT), Ser205 (GDNMLEPsPNMPWFK).
  Evidence (PMID 23608534; Homo sapiens, HEK-293T cell): Ribosome-associated JNK phosphorylates the eukaryotic translation elongation factor 1A isoform 2 ([this protein]) on serines 205 and 358 to promote degradation of NSPs by the proteasome.

RAF1 (RAF proto-oncogene serine/threonine-protein kinase) destabilizes [this protein] by phosphorylation at Ser21 (GHVDSGKsTTTGHLI).
  Evidence (PMID 22378069; in vitro): Mass spectrometry identified in vitro S21 and T88 as phosphorylation sites mediated by B-Raf but not C-Raf on eEF1A1 whereas S21 was phosphorylated on [this protein] by both B- and C-Raf.

Regulated entity: EEF1A2
Identifier: Q05639
Protein name: Elongation factor 1-alpha 2